Target: TRGC2
Organism: Homo sapiens
Identifier: P03986
Protein name: T cell receptor gamma constant 2

Regulation collected from pathway and interaction resources:
- FOXP3 (Forkhead box protein P3) regulates transcription of TRGC2 [HTRIdb; PMID 20554955]

Intercellular roles and location: cell surface, extracellular, plasma membrane, plasma membrane transmembrane, receptor, transmembrane